C1b-C1y:O2b+*+*-*+C1y+C1z:C2b-C2x; C2b-C1y:*-C1y:C1b+C2c-C1x+C1c; C2b-C1z:*+*-C1y+O1a:C1b+C2c-C1x+C1y; C2b-C2x:*-*:C1b+C2c-C1y+C2y; C2c-C1c:*-*:C1a+C1a+C2b-C1a+C1a+C1y; C2c-C1y:*-*:C1a+C1b+C2b-C1a+C1x+C1z; C2c-C2y:*-*:C1a+C1b+C2b-C1a+C1x+C2x
KEGG reaction class RC02783 (atom-type changes at the reaction centre, the different atoms and the matched atoms)

## Substrate-product pairs
- trans,trans-Farnesyl diphosphate / (+)-Epicubenol

## Reactions
- trans,trans-Farnesyl diphosphate + H2O <=> (+)-Epicubenol + Diphosphate (R09617)
